MNXR118320: 3-O-acetylpapaveroxine acetatehydrolase

Reaction: narcotine hemiacetal + H(+) + acetate = 3-O-acetylpapaveroxine + H2O
Mass and charge balanced.
Compounds:
- narcotine hemiacetal (MNXM114535; chebi:141667), C22H25NO7, charge 0, SMILES COC1=CC=C2C(=C1OC)C(O)O[C@@H]2[C@H]1C2=C(OC)C3=C(C=C2CCN1C)OCO3
- H(+) (MNXM1; mnx:PROTON), H, charge 1, SMILES [H+]
- acetate (MNXM26; chebi:30089), C2H3O2, charge -1, SMILES CC(=O)[O-]
- 3-O-acetylpapaveroxine (MNXM114540; chebi:141645), C24H27NO8, charge 0, SMILES COC1=C(OC)C(C=O)=C([C@H](OC(C)=O)[C@H]2C3=C(OC)C4=C(C=C3CCN2C)OCO4)C=C1
- H2O (WATER; mnx:WATER), H2O, charge 0, SMILES [H]O[H]
EC numbers: 3.1.1.105 (3-O-acetylpapaveroxine carboxylesterase); 3.1.1.x

The same reaction in each source database:
- KEGG R12347 (3-O-acetylpapaveroxine acetatehydrolase): 3-O-Acetylpapaveroxine + H2O <=> Narcotine hemiacetal + Acetate
- MetaCyc RXN-13811: 3-O-aceylpapaveroxine + H2O => narcotine hemiacetal + acetate + H+
- Rhea 57400: 3-O-acetylpapaveroxine + H2O = narcotine hemiacetal + acetate + H(+)
- ModelSEED rxn46455: H2O + 3-O-aceylpapaveroxine = Acetate + H+ + narcotine hemiacetal
